isomaltulose
Danio rerio, Comparative Toxicogenomics Database, MeSH C008189

Effects on cell and tissue processes:
- [1-Methyl-4-phenyl-1,2,3,6-tetrahydropyridine affects carbohydrate metabolic process] which results in decreased abundance of isomaltulose, in Embryo, Nonmammalian (PMID 38925209)
- nicotinamide-beta-riboside inhibits the reaction [[1-Methyl-4-phenyl-1,2,3,6-tetrahydropyridine affects carbohydrate metabolic process] which results in decreased abundance of isomaltulose], in Embryo, Nonmammalian (PMID 38925209)
